MNXR187971: 5' to 3' exodeoxyribonuclease (nucleoside 3'-phosphate-forming)

Reaction: a 2'-deoxyribonucleoside 3'-phosphate (MNXM34215) = H2O (WATER)
Not balanced or not checked.
EC numbers: 3.1.12.1 (5' to 3' exodeoxyribonuclease (nucleoside 3'-phosphate-forming))

The same reaction in each source database:
- ModelSEED rxn48386: H2O = Deoxynucleoside 3'-phosphate
